Pathway figure: Synthesis, degradation and mode of action of retinoic acid (RA)
Paper: Retinoic acid signaling and the evolution of chordates. Ferdinand Marlétaz, et al. Int J Biol Sci. 2006;2(2):38-47. PMC1458431, F2

Caption: Synthesis, degradation and mode of action of retinoic acid (RA). A) The metabolic pathway for synthesis and degradation of endogenous RA is shown. RA is synthesized by oxidation of retinal by retinaldehyde dehydrogenases (RALDHs). In a reversible reaction, retinal is synthesized from retinol (vitamin A) by either aldehyde dehydrogenases (ADHs) or short-chain dehydrogenase/reductases (RDHs/SDRs). Cellular retinol binding proteins (CRBPs) can bind retinol, whereas cellular retinoic acid binding proteins (CRABPs) can bind RA. Finally, endogenous RA is degraded by CYP26 enzymes. B) The RAR/RXR heterodimer mediates the effects of RA. In the absence of ligand (RA), the RAR/RXR heterodimer is bound to DNA and co-repressors. This complex induces transcriptional repression through histone deacetylation. Binding of the ligand (RA) induces conformational changes and the binding of co-activators leading to histone acetylation and activation of transcription.
